Ligand: [125I]CCL2 (human)
Type: peptide

Targets:
1. CCR1 [CCR1] (agonist, full agonist; pKd 9.4; human; PMID 9336350)
2. CCR2 [CCR2] (agonist, full agonist; human)